MNXR148161: ADP-D-ribosyl-[dinitrogen reductase] ADPribosylhydrolase

Reaction: H(+) + ADP-D-ribosyl-[dinitrogen reductase] + H2O = ADP-D-ribose + [Dinitrogen reductase]
Mass and charge balanced.
Compounds:
- H(+) (MNXM1; mnx:PROTON), H, charge 1, SMILES [H+]
- ADP-D-ribosyl-[dinitrogen reductase] (MNXM737188; seedM:cpd11833), C22H33N10O15P2*2, charge -1, SMILES [*]NC(=O)[C@H](CCCNC(=[NH2+])N[C@H]1O[C@H](COP(=O)([O-])OP(=O)([O-])OC[C@H]2O[C@@H](N3C=NC4=C(N)N=CN=C43)[C@H](O)[C@@H]2O)[C@@H](O)[C@H]1O)NC([*])=O
- H2O (WATER; mnx:WATER), H2O, charge 0, SMILES [H]O[H]
- ADP-D-ribose (MNXM737048; keggC:C01882), C15H23N5O14P2, charge 0, SMILES NC1=NC=NC2=C1N=CN2[C@@H]1O[C@H](COP(=O)(O)OP(=O)(O)O[C@H]2O[C@H](CO)[C@@H](O)[C@H]2O)[C@@H](O)[C@H]1O
- [Dinitrogen reductase] (MNXM91462; keggC:C03315), C7H13N5O2*2, charge 0, SMILES [*]NC(=O)[C@H](CCCNC(=N)N)NC([*])=O
EC numbers: 3.2.2.24 (ADP-ribosyl-[dinitrogen reductase] hydrolase)

The same reaction in each source database:
- ModelSEED rxn06381 (ADP-D-ribosyl-[dinitrogen reductase] ADPribosylhydrolase): H2O + ADP-D-ribosyl-[dinitrogen reductase] = ADP-D-ribose + [Dinitrogen reductase]
